tectoridin
Mus musculus, Comparative Toxicogenomics Database, MeSH C120040

Interactions in context:
- tectoridin inhibits the reaction [Ethanol results in decreased expression of ACADM mRNA] (PMID 20637825)
- tectoridin inhibits the reaction [Ethanol results in decreased expression of ACOX1 mRNA] (PMID 20637825)
- tectoridin inhibits the reaction [Ethanol results in decreased expression of CPT1A mRNA] (PMID 20637825)
- tectoridin inhibits the reaction [Ethanol results in decreased expression of CYP4A10 mRNA] (PMID 20637825)
- tectoridin inhibits the reaction [Ethanol results in decreased expression of CYP4A14 mRNA] (PMID 20637825)
- tectoridin inhibits the reaction [Ethanol results in increased expression of DGAT1 mRNA] (PMID 20637825)
- tectoridin inhibits the reaction [Ethanol results in increased expression of DGAT2 mRNA] (PMID 20637825)
- [Xiao-Ke-An results in increased abundance of tectoridin] which results in decreased activity of DPP4 protein (PMID 32535096)
- tectoridin inhibits the reaction [Ethanol results in increased expression of GPAM mRNA] (PMID 20637825)
- tectoridin inhibits the reaction [Ethanol results in decreased expression of PPARA mRNA] (PMID 20637825)
